Organism: Homo sapiens
Category: Metabolite Pathway / Metabolic

## Proteins
Solute carrier organic anion transporter family member 1B1 (SLCO1B1, Q9Y6L6)

## Compounds and other labels in the diagram
Gadoversetamide; Liver; Trisalicylate-choline

## Description
Gadoversetamide is a drug that is not metabolized by the human body as determined by current research and biotransformer analysis. Gadoversetamide passes through the liver and is then excreted from the body mainly through the kidney.

## References
PMID 29126136, PMID 10358072, PMID 10601278, PMID 10644574

Pathway: Trisalicylate-choline Drug Metabolism Pathway (SMP0145447, PW147116)